Relations of Homo sapiens CTSLP2 in Comparative Toxicogenomics Database, through Pathway Commons

CTSLP2 is affected by N,N-diethyl-m-toluamide [PMID 28991164]; fipronil [PMID 28991164].